Relations of Homo sapiens CT47A11 in Comparative Toxicogenomics Database, through Pathway Commons

CT47A11 is affected by butanal [PMID 26079696]; copper(II) sulfate [PMID 19549813].